DISP2: pathway-derived functional interactions
Reactome functional interaction network. Organism: Homo sapiens.

DISP2 is functionally linked, without direction, to [same complex, shared input] SHH.
DISP2 is functionally linked, without direction, to [shared input] SCUBE2.